# activating transcription factor 3
KEGG ortholog K09032
Symbol: ATF3, LRF1

Pathways
* Integrated stress response (ISR) signaling pathway (map04156)

Functional classification
* KEGG Orthology (KO) > Brite Hierarchies > Protein families: genetic information processing > Transcription factors
* Transcription factors > Eukaryotic type > Basic leucine zipper (bZIP) > AP-1(-like) components, Fos
* Transcription factors > Eukaryotic type > Basic leucine zipper (bZIP) > AP-1(-like) components, CRE-BP/ATF

Genes in model organisms
* Homo sapiens (human): ATF3
* Mus musculus (house mouse): Atf3
* Rattus norvegicus (rat): Atf3
* Danio rerio (zebrafish): atf3

References
* Chen BP et al. ATF3 and ATF3 delta Zip. Transcriptional repression versus activation by alternatively spliced isoforms. J Biol Chem 269:15819-26 (1994) PMID:7515060
